Regulated entity: DYNLL1
Type: protein
Organism: Homo sapiens
Identifier: P63167
Protein name: Dynein light chain 1, cytoplasmic

Curated causal relations that act on it:
CDK5 (Cyclin-dependent kinase 5) up-regulates the activity of DYNLL1 by phosphorylation.
  Evidence (PMID 25452387; Homo sapiens): CDK5 activates the tumor suppressor DLC1 by phosphorylating and diminishing the binding of an autoinhibitory region of DLC1 to its Rho-GAP domain and allows it to localize to focal adhesions. Here, we report that CDK5 coordinately activates multiple DLC1 functions, elucidate the mechanism underlying this activation, and identify a role for DLC1 inactivation in the pro oncogenic activity CDK5.

PAK1 (Serine/threonine-protein kinase PAK 1) down-regulates DYNLL1 by phosphorylation at Ser88 (VAILLFKsG).
  Evidence (PMID 18084006; Homo sapiens, breast): Dlc1 phosphorylation on ser(88) by p21-activated kinase 1 (pak1), a signaling nodule, promotes mammalian cell survival by regulating its interaction with bim and the stability of bim. Here we discovered that phosphorylation of ser(88), which juxtapose each other at the interface of the dlc dimer, disrupts dlc1 dimer formation and consequently impairs its interaction with bim

PRKD1 (Serine/threonine-protein kinase D1) down-regulates the activity of DYNLL1 by phosphorylation.
  Evidence (PMID 21087603; Homo sapiens): We now provide evidence that PKD phosphorylates an additional site in DLC1, namely serine 807 within the GAP domain, adding another layer of complexity to PKD-mediated negative regulation of the DLC1 tumor suppressor protein. We previously reported that PKD inhibits DLC1 cellular function through phosphorylation of serines 327 and 431 [10].